Schematic representation of the unfolded protein response (UPR)
The Unfolded Protein Response: A Key Player in Zika Virus-Associated Congenital Microcephaly. Christian Alfano, et al. Front Cell Neurosci. 2019;13:94. PMC6445045, F1

Schematic representation of the unfolded protein response (UPR). In case of ER stress (due to viral infection, metabolic impairments, inflammation, cancer, hypoxia, etc.) translated proteins improperly folded are recognized by the endoplasmic reticulum (ER) chaperon GRP78. This protein is usually bound to three ER receptors (PERK, IRE-1α, and ATF6), which are maintained in an inactive form. When GRP78 binds to unfolded proteins it releases these three receptors, which are activated either through dimerization and auto-phosphorilation (PERK and IRE-1α) or by translocation and cleavage (through SP1 and SP2 proteases) on Golgi apparatus membrane (ATF6). The PERK-controlled pathway is mainly deputed to the control of translational activity in the ER through EIF2α phosphorilation, but has also an active role in transcriptional control by regulating ATF4 translation. IRE-1α and ATF6, together with ATF4, have an important role in the transcriptional control of genes involved in UPR regulated processes such as apoptosis, autophagy, inflammation, and angiogenesis, etc. IRE-1α regulates XBP1 activity by modulating its RNA-splicing.

Possible Homo sapiens genes, matched automatically to the figure's text: ATF6, SP1, ATF4, XBP1, SP2
